# SdhR regulon

Organism: Azoarcus sp. EbN1
Source: RegPrecise 3
Regulator type: Transcription factor
Size: 14 genes in 4 operons
Method: comparative genomics reconstruction; positions are relative to the first gene's start codon

Regulated operons:
Operon sdhR-sdhC-sdhD-sdhA-sdhB-COG2938-gltA-odhA-sucB-lpdA
  Site: TCTGGTGTCTTATATAAGACATGAGA at -68 (score 7.1)
  sdhR (ebA6693): Transcriptional regulator of TCA cycle, GntR family
  sdhC (ebD20): Succinate dehydrogenase cytochrome b-556 subunit
  sdhD (ebB235): Succinate dehydrogenase, hydrophobic subunit, cytochrome b556
  sdhA (ebA6690): Succinate dehydrogenase flavoprotein subunit (EC 1.3.99.1)
  sdhB (ebA6689): Succinate dehydrogenase iron-sulfur protein (EC 1.3.99.1)
  COG2938 (ebA6688): succinate dehydrogenase iron-sulfur subunit
  gltA (ebA6687): Citrate synthase (si) (EC 2.3.3.1)
  odhA (ebA6685): 2-oxoglutarate dehydrogenase E1 component (EC 1.2.4.2)
  sucB (ebA6684): Dihydrolipoamide succinyltransferase component (E2) of 2-oxoglutarate dehydrogenase complex (EC 2.3.1.61)
  lpdA (ebA6683): Dihydrolipoamide dehydrogenase of 2-oxoglutarate dehydrogenase (EC 1.8.1.4)
Operon acnA2/acnD
  Site: TTATATGTCTTTTATAAGACTGGGTG at -266 (score 4.9)
  acnA2/acnD (ebA5264): Aconitate hydratase (EC 4.2.1.3)
Operon aceA
  Site: TCTTATATCTTATATAAGACCTGTTG at -179 (score 6.5)
  aceA (ebA4473): Isocitrate lyase (EC 4.1.3.1)
Operon mdh-citE
  Site: TCTCATGTCTTATATAAGACACCAGA at -175 (score 7.1)
  mdh (ebA6695): Malate dehydrogenase (EC 1.1.1.37)
  citE (ebA6697): Citrate lyase beta chain (EC 4.1.3.6)

Biological process: Tricarboxylic acid cycle
Regulator family: GntR/Others
Regulator locus tag: ebA6693
Regulog: SdhR - Various betaproteobacteria
